Reaction: Phosphatidic acid (homo sapiens) + 2 H(+) + choline = phosphatidylcholine(1+) + H2O
Mass and charge balanced.
Compounds:
- Phosphatidic acid (homo sapiens) (MNXM1107824; biggM:pa_hs), C5H5O8P*2, charge -2, SMILES [*]C(=O)OCC(COP(=O)([O-])[O-])OC([*])=O
- H(+) (MNXM1; mnx:PROTON), H, charge 1, SMILES [H+]
- choline (MNXM90; chebi:15354), C5H14NO, charge 1, SMILES C[N+](C)(C)CCO
- phosphatidylcholine(1+) (MNXM726687; chebi:49183), C10H19NO8P*2, charge 1, SMILES [*]C(=O)OCC(COP(=O)(O)OCC[N+](C)(C)C)OC([*])=O
- H2O (WATER; mnx:WATER), H2O, charge 0, SMILES [H]O[H]

The same reaction in each source database:
- BiGG: Choline C5H14NO + H+ + Phosphatidic acid (homo sapiens) = H2O H2O + Phosphatidylcholine (homo sapiens)
- BiGG: H+ + Choline C5H14NO + Phosphatidic acid (homo sapiens) = H2O H2O + Phosphatidylcholine (homo sapiens)

Names: Choline phosphatase

Source identifiers: BiGG PCHOLP_hs, BiGG PCHOLPg_hs, BiGG PCHOLPm_hs, BiGG PCHOLPr_hs
MetaNetX MNXR192014
